MNXR162656: reaction in the MetaNetX namespace

Reaction: L-Seryl-tRNA(Sec) (MNXM1094111) + diphosphate (MNXM11) + AMP (MNXM728294) = ATP (MNXM3) + L-serine (MNXM737787) + TRNA(SeCys) (MNXM93990)
Not balanced or not checked.

The same reaction in each source database:
- BiGG SERLTRN: AMP C10H12N5O7P + Diphosphate + L-Seryl-tRNA(Sec) = ATP C10H12N5O13P3 + L-Serine + TRNA(SeCys)
